MNXR120764: reaction in the MetaNetX namespace

Reaction: S-adenosyl-L-homocysteine (MNXM1102167) + C35-phenolphthiocerol A (MNXM164643) + H(+) (MNXM1) = S-adenosyl-L-methionine (MNXM1363767) + C34-phenolphthiotriol A (MNXM164640)
Mass and charge balanced.
Compounds:
- S-adenosyl-L-homocysteine (MNXM1102167; chebi:57856), C14H20N6O5S, charge 0, SMILES NC1=NC=NC2=C1N=CN2[C@@H]1O[C@H](CSCC[C@H]([NH3+])C(=O)[O-])[C@@H](O)[C@H]1O
- C35-phenolphthiocerol A (MNXM164643; metacycM:CPD-18578), C35H64O4, charge 0, SMILES CC[C@@H](OC)[C@@H](C)CCCC[C@@H](O)C[C@H](O)CCCCCCCCCCCCCCCCC1=CC=C(O)C=C1
- H(+) (MNXM1; mnx:PROTON), H, charge 1, SMILES [H+]
- S-adenosyl-L-methionine (MNXM1363767; chebi:59789), C15H23N6O5S, charge 1, SMILES C[S+](CC[C@H]([NH3+])C(=O)[O-])C[C@H]1O[C@@H](N2C=NC3=C2N=CN=C3N)[C@H](O)[C@@H]1O
- C34-phenolphthiotriol A (MNXM164640; metacycM:CPD-18654), C34H62O4, charge 0, SMILES CC[C@@H](O)[C@@H](C)CCCC[C@@H](O)C[C@H](O)CCCCCCCCCCCCCCCCC1=CC=C(O)C=C1
EC numbers: 2.1.1.M12

The same reaction in each source database:
- MetaCyc RXN-17233: S-adenosyl-L-methionine + C34-phenolphthiotriol A => C35-phenolphthiocerol A + S-adenosyl-L-homocysteine + H+
- ModelSEED rxn46482: S-Adenosyl-L-methionine + (3R,4S,9R,11R)-27-(4-hydroxyphenyl)-4-methylheptacosane-3,9,11-triol = S-Adenosyl-homocysteine + H+ + (3R,4S,9R,11R)-27-(4-hydroxyphenyl)-3-methoxy-4-methylheptacosane-9,11-diol
